NS1643
Type: synthetic organic

Targets:
1. KCa1.1 [KCNMA1] (activator, agonist; pEC50 5.2-5.7; human; PMID 8938721)
2. Kv11.1 [KCNH2] (activator, activation; pEC50 5.0; human; PMID 16284303, 16219910)
3. Kv11.2 [KCNH6] (activator; pEC50 4.9; human; PMID 17610913)
4. Kv11.3 [Kcnh7] (activator; rat; 10 µM NS1643 produced a -15 to -20mV shift in V0.5 of channel activation; PMID 23226420)